# 1-Aminomethylphosphonic acid
KEGG compound C11033
Also called: Aminomethylphosphonate; AMPA

Properties:
Formula: CH6NO3P
Exact mass: 111.0085
Mol weight: 111.04

Reactions:
2 Glyphosate + Oxygen <=> 2 1-Aminomethylphosphonic acid + 2 Glyoxylate (R11486, EC 1.5.3.23)

Cross-references:
CAS: 1066-51-9
PubChem: 13216
ChEBI: 28812
PDB-CCD: PGL[PDBj]
J-GLOBAL: J138.614J
